Physiome JSim model: Comp1Reaction_0

MODEL NUMBER: 0243 MODEL NAME: Comp1Reaction SHORT DESCRIPTION: Models single compartment with reversible reaction C becoming D and D becoming C with rate constants Gc2d and Gd2c. Uses non-physiological units. End of code. DIAGRAM:
+-----------------------------+ | Gc2d | | C----->D | | | | C<-----D | | Gd2c | | | | V(volume) | | instantaneously well mixed | +-----------------------------+
DETAILED DESCRIPTION:
In a single compartment, C is converted to D with rate constant Gc2d, and D is converted back to C with rate constant Gd2c. This is an "in vitro" beaker experiment. Numeric and analytic solutions are given. The concentrations at long time are calculated.
SHORTCOMINGS/GENERAL COMMENTS: - None.
KEY WORDS: Course, compartment, compartmental, tutorial, conversion, reaction, flux
REFERENCES: None.
REVISION HISTORY:
JSim SOFTWARE COPYRIGHT AND REQUEST FOR ACKNOWLEDGMENT OF USE:
JSim software was developed with support from NIH grants HL088516, and HL073598. Please cite these grants in any publication for which this software is used and send one reprint of published abstracts or articles to the address given below. Academic use is unrestricted. Software may be copied so long as this copyright notice is included.
Contact Information:
The National Simulation Resource, Director J. B. Bassingthwaighte, Department of Bioengineering, University of Washington, Seattle, WA 98195-5061


Rules and equations
- d(C)/dt = Gc2d / V * C * (-1) + Gd2c / V * D
- d(D)/dt = Gc2d / V * C - Gd2c / V * D
- Canalytic = (Gd2c * (C0 + D0) + (Gc2d * C0 - Gd2c * D0) * Exponential) / (Gc2d + Gd2c)
- Danalytic = (Gc2d * (C0 + D0) - (Gc2d * C0 - Gd2c * D0) * Exponential) / (Gc2d + Gd2c)
- Exponential = exp((Gc2d + Gd2c) * time / V * (-1))
- Q = V * (C + D) * 1000

Parameters
D0 = 1 mM; V = 0.05 ml; Gc2d = 0.01 ml/sec; D mM; C mM; C0 = 0.5 mM; Gd2c = 0.03 ml/sec

Initial assignments
- C = C0
- D = D0